Pathway figure: Physiological pathways of LRRK2 activity
Paper: LRRK2 links genetic and sporadic Parkinson’s disease. Jillian H. Kluss, et al. Biochem Soc Trans. ;47(2):651-661. PMC6563926, F1
Automatic matches of the figure's words to Homo sapiens gene names (unchecked): LRRK2, TLR4, RAB29, RAB10

Caption: A common function of LRRK2 in genetic and sPD can be modeled on physiological signaling pathways important for neuronal survival. A generic apoptotic neuron (without dendrites for simplicity) and reactive glial cells are depicted and highlighted pathways are shown along with downstream effects of increased LRRK2 activity. Blue arrows indicate a gain-of-function pathway where increased LRRK2 kinase activity may drive dysfunction while green arrows highlight the molecular events of pharmacological LRRK2 inhibition. (A) LRRK2 has been linked to autophagosome maturation and impaired phagocytosis nominating these processes as possible culprits in the clearance of aggregated synuclein. (B) LRRK2 is activated in systems of induced inflammation while higher LRRK2 levels are seen in immune cells from idiopathic PD patients compared with healthy controls. Accumulation of extracellular synuclein can further induce an inflammatory response and this, in turn, can lead to LRRK2 activation. (C) LRRK2 interacts with Rab29 and mediates TGN dynamics while Rab29 expression can drive LRRK2 activation. Active LRRK2 phosphorylates Rab GTPases with downstream effects on vesicular trafficking as well as impaired autophagy/lysosomal pathways (D) that can impair clearance of aggregated proteins. (E) Progressive increase in ROS with ageing can activate LRRK2 that in turn can affect mitochondrial function and impair mitochondrial clearance through mitophagy.
